Caption: Schematic illustration depicting Ca2+/CaN-dependent NFATc4 activity on the modulation of neuritin-induced Kv4.2 expression and the subsequent increase in IA channel density.
Paper: Neuritin Up-regulates Kv4.2 α-Subunit of Potassium Channel Expression and Affects Neuronal Excitability by Regulating the Calcium-Calcineurin-NFATc4 Signaling Pathway. Jin-jing Yao, et al. J Biol Chem. 2016 Aug 12;291(33):17369-17381. PMC5016134, F8
Pathway figure: Schematic illustration depicting Ca2+/CaN-dependent NFATc4 activity on the modulation of neuritin-induced Kv4.2 expression and the subsequent increase in IA channel density
